Reaction: NADH + (11Z, 13Z)-icosa-11,13-dienoate = dehydroabietadienal + NAD(+) + H2O
Not balanced or not checked.

The same reaction in each source database:
- ModelSEED: H2O + NAD + 6 H+ + dehydroabietadienal = NADH + 11Z, 13Z-eicosadienoate

Names: aldehyde dehydrogenase [NAD(P)+]; ALDEHYDE-DEHYDROGENASE-NADORNOP+-RXN.c.metaexp.CPD-8724_CPD-9792_NAD_NADH; ALDH; aldehyde:NAD(P)+ oxidoreductase; aldehyde dehydrogenase [NAD(P)(+)]
EC numbers: 1.2.1.5 (aldehyde dehydrogenase [NAD(P)(+)])
Source identifiers: ModelSEED rxn36626
MetaNetX MNXR181936
